Pathway: L-arabinan degradation
Organism: Streptomyces chartreusis

Class: Glycan metabolism

Member: Extracellular exo-alpha-(1->5)-L-arabinofuranosidase, UniProt P82594, EC 3.2.1.55
  Hydrolysis of terminal non-reducing alpha-L-arabinofuranoside residues in alpha-L-arabinosides. PMID:10657233
  Location: Secreted
